Organism: Pseudomonas aeruginosa PAO1
Location: Cytoplasmic
General function: regulation of transcription, DNA-templated
Specific function: sequence-specific DNA binding transcription factor activity, DNA binding

Protein: probable transcriptional regulator (PA1136)